Organism: Paraburkholderia phytofirmans (strain DSM 17436 / LMG 22146 / PsJN) (Burkholderia phytofirmans)

Sub-pathway: sulfite from sulfate
Step 2 of 3: Adenylyl-sulfate kinase, gene cysC (Bphyt_1758), UniProt B2T3K5, EC 2.7.1.25
  adenosine 5'-phosphosulfate + ATP = 3'-phosphoadenylyl sulfate + ADP + H(+) [RHEA:24152]
  Function: Catalyzes the synthesis of activated sulfate.
  Evidence for the pathway: by sequence model

Pathway: hydrogen sulfide biosynthesis (sulfur metabolism) in Paraburkholderia phytofirmans (strain DSM 17436 / LMG 22146 / PsJN) (Burkholderia phytofirmans).
